Caption: Targeting molecules in astrocytes for dopaminergic neuroprotection. Upregulation of astrocytic xCT increases GSH synthesis leading to neuroprotection against oxidative stress. GLT-1 plays an important role in inhibiting glutamate toxicity. GLT-1 and xCT cooperate for continuous cystine uptake followed by GSH synthesis. MTs bind Cu with a high affinity and inhibit Cu-induced α-synuclein aggregation. The stimulation of 5-HT1A receptor on astrocytes activates the Nrf2 signaling pathway followed by the upregulation of antioxidants including GSH-related molecules and MTs. Astrocytes engulf the aggregated α-synuclein and damaged mitochondria released from neuronal cells and degrade these neuronal waste via the proteasome and autophagy pathways.
Paper: Neuron-Astrocyte Interactions in Parkinson’s Disease. Ikuko Miyazaki, et al. Cells. 2020 Dec;9(12):2623. PMC7762285, F2
Pathway figure: Targeting molecules in astrocytes for dopaminergic neuroprotection
